Pathway figure: Bacterial tyrosine kinase system CpsBCD governs the length of capsule polymers
Paper: The bacterial tyrosine kinase system CpsBCD governs the length of capsule polymers. Rei Nakamoto, et al. Proc Natl Acad Sci U S A. 2021 Nov 9;118(45):e2103377118. PMC8609450, F1

Caption: The serotype 2 CPS synthesis pathway of S. pneumoniae. (A) CPS is built by installing sugars sequentially on the Und-P lipid carrier in the cytoplasm. The lipid-linked precursor is flipped, polymerized, and transferred to the PG by a yet-to-be-identified ligase. Und-P is then recycled after dephosphorylation for the next round of CPS synthesis. (B) Graphical representation of phosphoregulatory system in S. pneumoniae. CpsC has a large extracellular loop that structurally resembles Wzz. It interacts with CpsD and recruits it to the septal region through its C-terminal domain. CpsD autophosphorylates at the three C-terminal tyrosine residues that presumably modulate CpsCD activity. CpsB (Protein Data Bank: 2wjf) is a manganese-dependent phosphatase that dephosphorylates CpsD∼P. The residue highlighted in red is the catalytic histidine (His136), which is in close proximity to the leaving phosphate group. (C) Outline of the Tn-seq screen. Pneumococcal genomic DNA was transposon mutagenized and transformed into the wild-type and ΔcpsE strains. Survivors were pooled, and the genomic DNA was extracted. Transposons (represented by blue boxes) were mapped by MmeI digestion, adapter ligation, PCR, and next-generation sequencing.
